Equation: L-seryl-[rhodopsin] + ATP = O-phospho-L-seryl-[rhodopsin] + ADP + H(+)
Left side:
- L-seryl-[rhodopsin]: GENERIC:14594; reactive part L-serine residue (CHEBI:29999)
- ATP [ATP(4−)]: CHEBI:30616; formula C10H12N5O13P3, charge -4; SMILES Nc1ncnc2c1ncn2[C@@H]1O[C@H](COP(=O)([O-])OP(=O)([O-])OP(=O)([O-])[O-])[C@@H](O)[C@H]1O
Right side:
- O-phospho-L-seryl-[rhodopsin]: GENERIC:14595; reactive part O-phospho-L-serine residue (CHEBI:83421)
- ADP [ADP(3−)]: CHEBI:456216; formula C10H12N5O10P2, charge -3; SMILES Nc1ncnc2c1ncn2[C@@H]1O[C@H](COP(=O)([O-])OP(=O)([O-])[O-])[C@@H](O)[C@H]1O
- H(+) [hydron]: CHEBI:15378; formula H, charge 1; SMILES [H+]
Reaction SMILES (left to right): *N[C@@H](CO)C(*)=O.NC1=NC=NC2=C1N=CN2[C@@H]1O[C@H](COP(=O)([O-])OP(=O)([O-])OP(=O)([O-])[O-])[C@@H](O)[C@H]1O>>*N[C@@H](COP(=O)([O-])[O-])C(*)=O.NC1=NC=NC2=C1N=CN2[C@@H]1O[C@H](COP(=O)([O-])OP(=O)([O-])[O-])[C@@H](O)[C@H]1O.[H+]
Status: approved, chemically balanced.
Specific form of: L-seryl-[protein] + ATP = O-phospho-L-seryl-[protein] + ADP + H(+) (RHEA:17989)

Enzymes curated in Swiss-Prot (12 proteins, 8 organisms):
- Bos taurus (Bovine): GRK1 (P28327; experimental; PMID:12686556, PMID:1527025, PMID:16675451, PMID:1730692, PMID:21299498); GRK7 (Q8WMV0; by similarity)
- Danio rerio (Zebrafish) (Brachydanio rerio): grk7b (Q1XHL7; experimental; PMID:16787417); grk7a (Q49HM9; experimental; PMID:16787417)
- Homo sapiens (Human): GRK1 (Q15835; experimental; PMID:15946941); GRK7 (Q8WTQ7; experimental; PMID:15946941)
- Mus musculus (Mouse): Grk1 (Q9WVL4; experimental; PMID:10097103)
- Ictidomys tridecemlineatus (Thirteen-lined ground squirrel) (Spermophilus tridecemlineatus): GRK7 (Q9Z2G7; by similarity)
- Rattus norvegicus (Rat): Grk1 (Q63651; by similarity)
- Sus scrofa (Pig): GRK7 (Q8WP15; by similarity)
- Xenopus laevis (African clawed frog): grk7-a (B6CZ17; by similarity); grk7-b (B6CZ18; by similarity)

Literature: PMID:14654303, PMID:9380677, PMID:690139, PMID:1527025, PMID:11754336, PMID:16787417, PMID:8812493, PMID:2844754, PMID:164024, PMID:3014340, PMID:10097103

Enzyme classification: EC 2.7.11.14, rhodopsin kinase
Gene Ontology function: GO:0050254 rhodopsin kinase activity
Cross-references: MetaCyc 2.7.11.14-RXN; KEGG R02903
Rhea entry RHEA:23356.
